Subunit: MTREX
Organism: Homo sapiens

Complexes listed under this subunit:
MTREX x2 [PDB; PDB:6ieg]
NVL, MTREX [PDB; PDB:6ro1]
MTREX, NRDE2 [PDB; PDB:6ieh]
MTREX x2, ZCCHC8 x2 [PDB; PDB:7z52, PDB:7z4z, PDB:6c90, PDB:7z4y]
HT_SC_Cluster37: SCAF4, HNRNPC, MTREX, TENT4A, SETX, ZCCHC7, TENT4B [Compleat]
TRAMP complex (Air2p): MTREX, TENT4A, ZCCHC7, TENT4B [Compleat; PMID 15828860]
TRAMP complex, TENT4B-ZCCHC7 variant: MTREX, ZCCHC7, TENT4B [ComplexPortal; PMID 14755292, 21855801]
TRAMP complex, TENT4A-ZCCHC7 variant: MTREX, TENT4A, ZCCHC7 [ComplexPortal; PMID 14755292, 21855801]
MTREX, EXOSC10, EXOSC9, EXOSC2, EXOSC7, EXOSC6, EXOSC8, MPHOSPH6, EXOSC4, EXOSC5, EXOSC3, DIS3, EXOSC1 [PDB; PDB:6d6r, PDB:6d6q]
Poly(A) tail exosome targeting complex, RBM26 variant: ZFC3H1, MTREX, RBM26, PABPN1, ZC3H3 [ComplexPortal; PMID 31950173, 14755292, 35048984]
Poly(A) tail exosome targeting complex, RBM27 variant: ZFC3H1, MTREX, PABPN1, ZC3H3, RBM27 [ComplexPortal; PMID 31950173, 14755292, 35048984]
MTR4-RBM7-ZCCHC8 complex: MTREX x2, ZCCHC8 x2, RBM7 x2 [CORUM, ComplexPortal, PDB; PMID 27905398, 14755292, 21855801; PDB:5lxr, PDB:7s7b, PDB:7s7c, PDB:5lxy]
exosome (RNase complex): MTREX, EXOSC10, EXOSC9, EXOSC2, EXOSC7, EXOSC6, EXOSC8, MPHOSPH6, AICDA, EXOSC4, EXOSC5, EXOSC3, DIS3, EXOSC1 [Compleat; PMID 9562621, 11719186, 11812149, 11849973]